Reaction: diphosphate (MNXM11) + 3-hydroxy-farnesyl diphosphate (MNXM6807) = 3-hydroxy-geranyl diphsophate (MNXM6808) + isopentenyl diphosphate (MNXM83)
Not balanced or not checked.
Compounds:
- diphosphate (MNXM11; chebi:33019), HO7P2, charge -3, SMILES [H]OP(=O)([O-])OP(=O)([O-])[O-]
- 3-hydroxy-farnesyl diphosphate (MNXM6807; biggM:3hfrdp)
- 3-hydroxy-geranyl diphsophate (MNXM6808; biggM:3hgrdp)
- isopentenyl diphosphate (MNXM83; chebi:128769), C5H9O7P2, charge -3, SMILES C=C(C)CCOP(=O)([O-])OP(=O)([O-])[O-]

The same reaction in each source database:
- BiGG: Diphosphate + 3-hydroxy-farnesyl diphosphate = Isopentenyl diphosphate + 3-hydroxy-geranyl diphsophate
- ModelSEED: Isopentenyldiphosphate + 3-hydroxy-geranyl diphsophate = PPi + H+ + 3-hydroxy-farnesyl diphosphate

Names: geranyltranstransferase (3-hydroxy); GRTT2

Source identifiers: BiGG GRTT2, ModelSEED rxn10538
MetaNetX MNXR100430
